Candidate Homo sapiens genes, from OCR of the figure and alias matching: MYC, CCNE1, CGAS, BRCA2, SSB

Caption: Sources of transcription‐replication conflict (TRC)‐driven GIN in tumor cells. TRCs may arise as a consequence of multiple tumor‐associated features. MYC, RAS, and Cyclin E1 oncogene overexpression has been shown to promote TRCs genome‐wide. Increased expression of cytidine deaminases like APOBEC and AID is common in certain cancers. Higher amounts of these enzymes can promote increased gene editing of ssDNA associated with TRCs. Deficiencies in DNA repair compromise DNA repair during TRCs and favor DNA lesions and mutations at these loci. Finally, TRC‐prone R‐loops have been reported to induce type I interferon (IFN) response through cGAS‐STING pathway. Additional alterations to genes associated with the IFN response could be used by cancer cells to escape the immune response. On top of that, chromatin plays a pivotal role in controlling these processes and could be considered as a potential anticancer target
Paper: Transcription‐Replication Conflicts: Unlocking New Frontiers in Cancer. Aleix Bayona‐Feliu, et al. Bioessays. 2025 Jun 09;47(8). PMC12278807, F3
Pathway figure: Sources of transcription‐replication conflict (TRC)‐driven GIN in tumor cells
